Pathway figure: Activation of Beta-adrenergic receptor pathway in the heart
Paper: More severe cellular phenotype in human idiopathic dilated cardiomyopathy compared to ischemic heart disease. Nazha Hamdani, et al. J Muscle Res Cell Motil. 2010 Dec;31(4):289-301. PMC3005110, F7

Caption: Activation of β-adrenergic receptor pathway in the heart. Overall, changes were more severe in IDCM compared to ISHD, indicated by the dotted arrows, i.e., decrease or increase in IDCM compared to ISHD. P Phosphorylation, βAR β-adrenergic receptor, Gs G-stimulatory protein, Gi G-inhibitory protein, GRK G-coupled receptor kinase, Ca2+ calcium, ATP adenosine tri-phosphate, cAMP cyclic AMP, PKA Protein kinase A, PP-1 protein phosphatase 1, MLC-2 myosin light chain 2, cMyBP-C cardiac myosin binding protein C, cTnI cardiac troponin I, SERCA2a SR Ca2+ATPase
